a ganglioside GM1b (d18:1(4E)) + CMP-N-acetyl-beta-neuraminate = a ganglioside GD1alpha (d18:1(4E)) + CMP + H(+)
Rhea reaction RHEA:41968

Left side:
- a ganglioside GM1b (d18:1(4E)) [α-Neu5Ac-(2→3)-β-D-Gal-(1→3)-β-D-GalNAc-(1→4)-β-D-Gal-(1→4)-β-D-Glc-(1↔1')-Cer(1−)]: CHEBI:78568; formula C56H95N3O31R, charge -1; SMILES *C(=O)N[C@@H](CO[C@@H]1O[C@H](CO)[C@@H](O[C@@H]2O[C@H](CO)[C@H](O[C@@H]3O[C@H](CO)[C@H](O)[C@H](O[C@@H]4O[C@H](CO)[C@H](O)[C@H](O[C@]5(C(=O)[O-])C[C@H](O)[C@@H](NC(C)=O)[C@H]([C@H](O)[C@H](O)CO)O5)[C@H]4O)[C@H]3NC(C)=O)[C@H](O)[C@H]2O)[C@H](O)[C@H]1O)[C@H](O)/C=C/CCCCCCCCCCCCC
- CMP-N-acetyl-beta-neuraminate [CMP-N-acetyl-β-neuraminate(2−)]: CHEBI:57812; formula C20H29N4O16P, charge -2; SMILES CC(=O)N[C@H]1[C@H]([C@H](O)[C@H](O)CO)O[C@](OP(=O)([O-])OC[C@H]2O[C@@H](n3ccc(N)nc3=O)[C@H](O)[C@@H]2O)(C(=O)[O-])C[C@@H]1O
Right side:
- a ganglioside GD1alpha (d18:1(4E)) [α-Neu5Ac-(2→3)-β-D-Gal-(1→3)-[α-Neu5Ac-(2→6)]-β-D-GalNAc-(1→4)-β-D-Gal-(1→4)-β-D-Glc-(1↔1')-Cer(2−)]: CHEBI:78569; formula C67H111N4O39R, charge -2; SMILES *C(=O)N[C@@H](CO[C@@H]1O[C@H](CO)[C@@H](O[C@@H]2O[C@H](CO)[C@H](O[C@@H]3O[C@H](CO[C@]4(C(=O)[O-])C[C@H](O)[C@@H](NC(C)=O)[C@H]([C@H](O)[C@H](O)CO)O4)[C@H](O)[C@H](O[C@@H]4O[C@H](CO)[C@H](O)[C@H](O[C@]5(C(=O)[O-])C[C@H](O)[C@@H](NC(C)=O)[C@H]([C@H](O)[C@H](O)CO)O5)[C@H]4O)[C@H]3NC(C)=O)[C@H](O)[C@H]2O)[C@H](O)[C@H]1O)[C@H](O)/C=C/CCCCCCCCCCCCC
- CMP [cytidine 5'-monophosphate(2−)]: CHEBI:60377; formula C9H12N3O8P, charge -2; SMILES Nc1ccn([C@@H]2O[C@H](COP(=O)([O-])[O-])[C@@H](O)[C@H]2O)c(=O)n1
- H(+) [hydron]: CHEBI:15378; formula H, charge 1; SMILES [H+]
Reaction SMILES (left to right): *C(=O)N[C@@H](CO[C@@H]1O[C@H](CO)[C@@H](O[C@@H]2O[C@H](CO)[C@H](O[C@@H]3O[C@H](CO)[C@H](O)[C@H](O[C@@H]4O[C@H](CO)[C@H](O)[C@H](O[C@]5(C(=O)[O-])C[C@H](O)[C@@H](NC(C)=O)[C@]([H])([C@H](O)[C@H](O)CO)O5)[C@H]4O)[C@H]3NC(C)=O)[C@H](O)[C@H]2O)[C@H](O)[C@H]1O)[C@H](O)/C=C/CCCCCCCCCCCCC.[H][C@@]1([C@H](O)[C@H](O)CO)O[C@](OP(=O)([O-])OC[C@H]2O[C@@H](N3C=CC(N)=NC3=O)[C@H](O)[C@@H]2O)(C(=O)[O-])C[C@H](O)[C@H]1NC(C)=O>>*C(=O)N[C@@H](CO[C@@H]1O[C@H](CO)[C@@H](O[C@@H]2O[C@H](CO)[C@H](O[C@@H]3O[C@H](CO[C@]4(C(=O)[O-])C[C@H](O)[C@@H](NC(C)=O)[C@]([H])([C@H](O)[C@H](O)CO)O4)[C@H](O)[C@H](O[C@@H]4O[C@H](CO)[C@H](O)[C@H](O[C@]5(C(=O)[O-])C[C@H](O)[C@@H](NC(C)=O)[C@]([H])([C@H](O)[C@H](O)CO)O5)[C@H]4O)[C@H]3NC(C)=O)[C@H](O)[C@H]2O)[C@H](O)[C@H]1O)[C@H](O)/C=C/CCCCCCCCCCCCC.NC1=NC(=O)N([C@@H]2O[C@H](COP(=O)([O-])[O-])[C@@H](O)[C@H]2O)C=C1.[H+]
Status: approved, chemically balanced.
Gene Ontology function: GO:0047290 alpha-N-acetylneuraminyl-2,3-beta-galactosyl-1,3-N-acetyl-galactosaminide 6-alpha-sialyltransferase activity
Cross-references: Reactome R-HSA-9846305.2
Specific form of: a ganglioside GM1b + CMP-N-acetyl-beta-neuraminate = a ganglioside GD1alpha + CMP + H(+) (RHEA:48316)

Enzymes curated in Swiss-Prot (10 proteins, 4 organisms):
- Homo sapiens (Human): ST6GALNAC3, Alpha-N-acetylgalactosaminide alpha-2,6-sialyltransferase 3 (Q8NDV1; physiological direction left-to-right; experimental; PMID:16169874, PMID:17123352); ST6GALNAC6, Alpha-N-acetylgalactosaminide alpha-2,6-sialyltransferase 6 (Q969X2; physiological direction left-to-right; experimental; PMID:12668675, PMID:17123352); ST6GALNAC5, Alpha-N-acetylgalactosaminide alpha-2,6-sialyltransferase 5 (Q9BVH7; physiological direction left-to-right; experimental; PMID:12668675); ST6GALNAC4, Alpha-N-acetyl-neuraminyl-2,3-beta-galactosyl-1,3-N-acetyl-galactosaminide alpha-2,6-sialyltransferase (Q9H4F1; physiological direction left-to-right; by similarity)
- Mus musculus (Mouse): St6galnac6, Alpha-N-acetylgalactosaminide alpha-2,6-sialyltransferase 6 (Q9JM95; physiological direction left-to-right; experimental; PMID:10702226); St6galnac5, Alpha-N-acetylgalactosaminide alpha-2,6-sialyltransferase 5 (Q9QYJ1; physiological direction left-to-right; experimental; PMID:10521438, PMID:10601645); St6galnac4, Alpha-N-acetyl-neuraminyl-2,3-beta-galactosyl-1,3-N-acetyl-galactosaminide alpha-2,6-sialyltransferase (Q9R2B6; physiological direction left-to-right; experimental; PMID:10207017, PMID:10601645); St6galnac3, Alpha-N-acetylgalactosaminide alpha-2,6-sialyltransferase 3 (Q9WUV2; physiological direction left-to-right; experimental; PMID:10207017, PMID:10601645)
- Bos taurus (Bovine): ST6GALNAC6, Alpha-N-acetylgalactosaminide alpha-2,6-sialyltransferase 6 (Q08E15; physiological direction left-to-right; by similarity)
- Rattus norvegicus (Rat): St6galnac3, Alpha-N-acetylgalactosaminide alpha-2,6-sialyltransferase 3 (Q64686; physiological direction left-to-right; by similarity)

Literature: PMID:17123352, PMID:10702226, PMID:12668675, PMID:10207017, PMID:10521438, PMID:16169874
